Organism: Acidothermus cellulolyticus (strain ATCC 43068 / DSM 8971 / 11B)

Member: Pup--protein ligase, gene pafA (Acel_1191), UniProt A0LU53, EC 6.3.1.19
  ATP + [prokaryotic ubiquitin-like protein]-L-glutamate + [protein]-L-lysine = ADP + phosphate + N(6)-([prokaryotic ubiquitin-like protein]-gamma-L-glutamyl)-[protein]-L-lysine.
  Function: Catalyzes the covalent attachment of the prokaryotic ubiquitin-like protein modifier Pup to the proteasomal substrate proteins, thereby targeting them for proteasomal degradation. This tagging system is termed pupylation. The ligation reaction involves the side-chain carboxylate of the C-terminal glutamate of Pup and the side-chain amino group of a substrate lysine.
  Evidence for the pathway: by sequence model

Pathway: protein pupylation (protein modification) in Acidothermus cellulolyticus (strain ATCC 43068 / DSM 8971 / 11B).
